Inhibition, Intestinal FXR
Key event 2421, AOP-Wiki

Level of organisation: Molecular
Upstream events: NFE2/Nrf2 repression
Downstream events: Hepatic SHP, decreased; Ileal FGF15/FGF19 secretion, decreased

Part of:
- NFE2/Nrf2 repression to steatosis (AOP 232, as key event)
- Intestinal FXR inhibition leading to steatohepatitis via gut‑liver axis dysregulation (AOP 642, as molecular initiating event)